Relations of Homo sapiens HMGCS1 in PhosphoSitePlus, through Pathway Commons

HMGCS1 has its phosphorylation controlled by CDK1 [PMID 18234856, 18669648, 19651622, 19664995, 19690332, 20068231 and 33 more].